Ecoli-GEM: Glutamate Metabolism
Organism: Escherichia coli str. K-12 substr. MG1655
6 reactions and 9 genes.

- L-Glutamine + H2O -> L-Glutamate + Ammonium in the periplasm. Glutaminase (EC 6.3.5.2, 4.3.3.6, 6.3.5.5, 1.4.7.1, 6.3.5.4, 3.5.1.2, 6.3.4.2, 1.4.1.13, 3.5.1.38), encoded by ansB [b2957].
- ATP + L-Glutamate + Ammonium -> ADP + L-Glutamine + H+ + Phosphate in the cytosol. Glutamine synthetase (EC 6.3.1.2), encoded by glnA [b3870].
- L-Glutamine + H2O -> L-Glutamate + Ammonium in the cytosol. Glutaminase (EC 6.3.5.2, 4.3.3.6, 6.3.5.5, 1.4.7.1, 6.3.5.4, 3.5.1.2, 6.3.4.2, 1.4.1.13, 3.5.1.38), encoded by glsA [b0485] or glsB [b1524].
- L-Glutamate + H+ -> 4-Aminobutanoate + CO2 in the cytosol. Glutamate Decarboxylase (EC 4.1.1.15), encoded by gadA [b3517] or gadB [b1493].
- L-Glutamate + H2O + Nicotinamide adenine dinucleotide phosphate <-> 2-Oxoglutarate + H+ + Nicotinamide adenine dinucleotide phosphate - reduced + Ammonium in the cytosol. Glutamate dehydrogenase (NADP) (EC 1.4.1.13, 1.4.1.3, 1.4.1.4), encoded by gdhA [b1761].
- 2-Oxoglutarate + L-Glutamine + H+ + Nicotinamide adenine dinucleotide phosphate - reduced -> 2 L-Glutamate + Nicotinamide adenine dinucleotide phosphate in the cytosol. Glutamate synthase (NADPH) (EC 1.4.1.13), encoded by gltD [b3213] and gltB [b3212].

Genes: glnA, gadA, gadB, gdhA, glsA, glsB, ansB, gltD, gltB